Organism: Homo sapiens

Complexes listed under this subunit:
1. HT_SC_Cluster89: IMPDH2, IMPDH1, RPS3, [this subunit], RPL3L, GMPR2 [Compleat]

Subunit: RPL3